Reaction pattern (SMIRKS) and its reactant and product patterns
[#8-:15]-[#6:1](=[O:16])\[#6:2]([H])=[#6:3]([H])/[#6:4](=[#6:5]([H])\[#6:6](-[#8-:8])=[O:7])/S([#8-])(=O)=O
[#8-:15]-[#6:1](=[O:16])-[#6:2]-[#6:3]-[#6:4](-[#8-])=O.[#6:5]-[#6:6](-[#8-:8])=[O:7]

Rule [2-halo]Maleylacetate derivative + tetrahalo-cis,cis-Muconate + [mono-, di-, or tri-halo]cis,cis-Muconate derivative + 3,5-Dichloro-2-methylmuconate > Succinate + Malonate + 2-Methyl-3-oxoadipate: [#8-:15]-[#6:1](=[O:16])\[#6:2]([H])=[#6:3]([H])/[#6:4](=[#6:5]([H])\[#6:6](-[#8-:8])=[O:7])/S([#8-])(=O)=O>>[#8-:15]-[#6:1](=[O:16])-[#6:2]-[#6:3]-[#6:4](-[#8-])=O.[#6:5]-[#6:6](-[#8-:8])=[O:7]